MNXR135826: glycerol-3-phosphate acyltransferase (C14:1)

Reaction: (Z)-tetradec-7-enoyl-[acyl-carrier protein] + sn-glycerol 3-phosphate = ACP + 1-(7Z-tetradecenoyl)-sn-glycero-3-phosphate(2-)
Not balanced or not checked.
EC numbers: 2.3.1.15 (glycerol-3-phosphate 1-O-acyltransferase)

The same reaction in each source database:
- ModelSEED rxn08548 (glycerol-3-phosphate acyltransferase (C14:1); G3PAT141): 2 H+ + Glycerol-3-phosphate + Tetradecenoyl-ACP = ACP + 1-tetradec-7-enoyl-sn-glycerol 3-phosphate
